Reaction: butanal + a quinol = butan-1-ol + a quinone
Mass and charge balanced.

The same reaction in each source database:
- Rhea: butan-1-ol + a quinone = butanal + a quinol

Names: 1-butanol dehydrogenase (quinone)
EC numbers: 1.1.5.11 (1-butanol dehydrogenase (quinone))
Source identifiers: Rhea 49808
MetaNetX MNXR169398
